A mathematical model (Saccharomyces cerevisiae)

Compartments: environment (size 1) GO:0005576; cell (size 1) GO:0005623

Species
- Glucose [environment]: symbol s_glu; initial 15; CHEBI:17234; KEGG C00293
- Pyruvate [environment]: symbol s_pyr; initial 0; CHEBI:15361; KEGG C00022
- Acetate [environment]: symbol s_acetate; initial 0; CHEBI:40480; KEGG C00033
- Acetaldehyde [environment]: symbol s_acetald; initial 0; CHEBI:15343; KEGG C00084
- EtOH [environment]: symbol s_EtOH; initial 0; CHEBI:16236; KEGG C00469
- BM [environment]: symbol x; initial 0.002
- BM(active) [environment]: symbol a; initial 0; fixed
- BM(AcDH) [environment]: symbol AcDH; initial 0; fixed
- CO2 [environment]: initial 0; fixed; CHEBI:16526; KEGG C00011
- Red. Equ. (NADH) [environment]: symbol Red; initial 0; fixed; CHEBI:16908; KEGG C00004
- Glucose(feed) [environment]: symbol S_f; initial 15; fixed; CHEBI:17234; KEGG C00293

Reactions
1. glycolysis (composite process): Glucose [environment] => 0.978 Pyruvate [environment] + 0.178 Red. Equ. (NADH) [environment]
   modifiers: Acetaldehyde [environment] (raises the rate), BM [environment] (raises the rate)
   rate = (k_1l * s_glu / (s_glu + K_1l) + k_1h * s_glu / (s_glu + K_1h) + k_1e * s_acetald * s_glu / (s_glu * (K_1i * s_acetald + 1) + K_1e)) * x * X_a * env
   GO:0006096
2. TCA (pyruvate) (composite process): Pyruvate [environment] => 1.499 CO2 [environment] + 0.908 Red. Equ. (NADH) [environment]
   modifiers: BM [environment] (raises the rate), Glucose [environment] (lowers the rate)
   rate = k_2 * s_pyr / ((s_pyr + K_2) * (K_2i * s_glu + 1)) * x * X_a * env
   GO:0006099
3. Pyruvate Dehydrogenase: Pyruvate [environment] => 0.5 Acetaldehyde [environment] + 0.33 CO2 [environment]
   modifier: BM [environment] (raises the rate)
   rate = k_3 * s_pyr^4 / (s_pyr^4 + K_3) * x * X_a * env
   EC 1.2.4.1, EC 2.3.1.12, KEGG R00209, GO:0004738
4. Acetald. dehydrogenase: Acetaldehyde [environment] => 1.363 Acetate [environment] + 0.363 Red. Equ. (NADH) [environment]
   modifiers: BM [environment] (raises the rate), EtOH [environment]
   rate = k_4 * s_acetald / (s_acetald + K_4) * x * X_a * X_AcDH * env
   EC 1.2.1.3, KEGG R00710, GO:0004029
5. TCA (acetate) (composite process): Acetate [environment] => 1.446 CO2 [environment] + 1.066 Red. Equ. (NADH) [environment]
   modifiers: BM [environment] (raises the rate), Glucose [environment] (lowers the rate)
   rate = (k_5 * s_acetate / (s_acetate + K_5) + k_5e * s_acetate / ((s_acetate + K_5e) * (1 + K_5i * s_glu))) * x * X_a * env
   GO:0006099
6. ADH: Acetaldehyde [environment] + 0.363 Red. Equ. (NADH) [environment] <=> 1.045 EtOH [environment]
   modifier: BM [environment] (raises the rate)
   rate = k_6 * (s_acetald - k_6r * s_EtOH) / (s_acetald + K_6 + K_6e * s_EtOH) * x * X_a * env
   KEGG R00754, EC 1.1.1.1, GO:0004022
7. BM growth (gluc) (composite process): Glucose [environment] => 0.732 BM [environment] + 0.127 CO2 [environment] + 0.063 Red. Equ. (NADH) [environment]
   modifier: BM [environment]
   rate = k_7 * s_glu / (s_glu + K_7) * x * X_a * env
   GO:0008283, GO:0016049
8. BM growth (acetate) (composite process): Acetate [environment] => 0.619 BM [environment] + 0.325 CO2 [environment] + 0.214 Red. Equ. (NADH) [environment]
   modifiers: BM [environment], Glucose [environment] (lowers the rate)
   rate = k_8 * s_acetate / ((s_acetate + K_5e) * (1 + K_5i * s_glu)) * x * X_a * env
   GO:0016049, GO:0008283
9. Acdh production (translation): BM(active) [environment] => BM(AcDH) [environment]
   modifiers: BM [environment] (raises the rate), Glucose [environment] (lowers the rate), EtOH [environment] (raises the rate)
   rate = ((k_9 * s_glu / (s_glu + K_9) + k_9e * s_EtOH / (s_EtOH + K_9e)) / (K_9i * s_glu + 1) + k_9c * s_glu / (s_glu + K_9)) * X_a * x * env
   GO:0006412
10. active BM degradation (degradation): BM(active) [environment] => (nothing)
   modifiers: BM [environment] (raises the rate), Glucose [environment] (raises the rate), EtOH [environment] (raises the rate)
   rate = (k_10 * s_glu / (s_glu + K_10) + k_10e * s_EtOH / (s_EtOH + K_10e)) * X_a * x * env
   GO:0009056
11. Acdh degradation (degradation): BM(AcDH) [environment] => (nothing)
   modifier: BM [environment] (raises the rate)
   rate = k_11 * X_AcDH * x * env
   GO:0030163
12. Glucose inflow (transport): Glucose(feed) [environment] => Glucose [environment]
   rate = S_f * D * env
13. Glucose outflow (transport): Glucose [environment] => (nothing)
   rate = s_glu * D * env
14. Pyruvate outflow (transport): Pyruvate [environment] => (nothing)
   rate = s_pyr * D * env
15. Acetate outflow (transport): Acetate [environment] => (nothing)
   rate = s_acetate * D * env
16. Acetaldehyde outflow (transport): Acetaldehyde [environment] => (nothing)
   rate = s_acetald * D * env
17. EtOH outflow (transport): EtOH [environment] => (nothing)
   rate = s_EtOH * D * env
18. active BM outflow (transport): BM(active) [environment] => (nothing)
   rate = a * D * env
19. BM outflow (transport): BM [environment] => (nothing)
   rate = x * D * env
20. AcDH BM outflow (transport): BM(AcDH) [environment] => (nothing)
   rate = AcDH * D * env

Rules and equations
- a = x * X_a
- AcDH = x * X_AcDH
- d(X_a)/dt = ((0.732 * r7 + 0.619 * r8) * (1 - X_a) - r9 - r10) / (x * env)
- d(X_AcDH)/dt = (r9 - r11 - (0.732 * r7 + 0.619 * r8) * X_AcDH) / (x * env)
- qO2 = 1000 / 32 * (0.178 * r1 + 0.908 * r2 + 0.363 * r4 + 1.066 * r5 - 0.363 * r6 + 0.063 * r7 + 0.214 * r8) / (x * env)
- qCO2 = 1000 / 44.01 * (1.499 * r2 + 0.5 * r3 + 1.466 * r5 + 0.127 * r7 + 0.325 * r8) / (x * env)

Parameters
X_a = 0.1; X_AcDH = 0.0075; k_1h = 0.584 gram  per liter per hour; K_1h = 0.0116 gram  per liter; k_1l = 1.43 gram  per liter per hour; K_1l = 0.94 gram  per liter; k_1e = 47.1 gram  per liter per hour; K_1e = 0.12 gram  per liter; K_1i = 14.2 liter  per gram; k_2 = 0.501 gram  per liter per hour; K_2 = 2e-05 gram  per liter; K_2i = 0.101 liter  per gram
k_3 = 5.81 gram  per liter per hour; K_3 = 5e-07 gram  per liter; k_4 = 4.8 gram  per liter per hour; K_4 = 0.000264 gram  per liter; k_5 = 0.0104 gram  per liter per hour; K_5 = 0.0102 gram  per liter; k_5e = 0.775 gram  per liter per hour; K_5e = 0.1 gram  per liter; K_5i = 440 liter  per gram; k_6 = 2.82 gram  per liter per hour; K_6 = 0.034 gram  per liter; k_6r = 0.0125
K_6e = 0.057 gram  per liter; k_7 = 1.203 gram  per liter per hour; K_7 = 0.0101 gram  per liter; k_8 = 0.589 gram  per liter per hour; k_9 = 0.008 gram  per liter per hour; K_9 = 1e-06 gram  per liter; k_9e = 0.0751 gram  per liter per hour; K_9e = 13 gram  per liter; K_9i = 25 liter  per gram; k_9c = 0.00399 gram  per liter per hour; k_10 = 0.392 gram  per liter per hour; K_10 = 0.0023 gram  per liter
k_10e = 0.00339 gram  per liter per hour; K_10e = 0.0018 gram  per liter; k_11 = 0.02 gram  per liter per hour; D (Dilutionrate) = 0.1 per hour

This is Lei2001_Yeast_Aerobic_Metabolism (SBML model, repository biographer/biographer).

Organism: Saccharomyces cerevisiae
Publication: PMID 11434967
Annotated as: KEGG sce00020, KEGG sce00010, GO:0006006, GO:0006099

This the model from the article:
A biochemically structured model for Saccharomyces cerevisiae.
Lei F, Rotbøll M, Jørgensen SB. J Biotechnol. 2001 Jul 12;88(3):205-21. PMID:11434967,DOI:10.1016/S0168-1656(01)00269-3
Abstract:
A biochemically structured model for the aerobic growth of Saccharomyces cerevisiae on glucose and ethanol is presented. The model focuses on the pyruvate and acetaldehyde branch points where overflow metabolism occurs when the growth changes from oxidative to oxido-reductive. The model is designed to describe the onset of aerobic alcoholic fermentation during steady-state as well as under dynamical conditions, by triggering an increase in the glycolytic flux using a key signalling component which is assumed to be closely related to acetaldehyde. An investigation of the modelled process dynamics in a continuous cultivation revealed multiple steady states in a region of dilution rates around the transition between oxidative and oxido-reductive growth. A bifurcation analysis using the two external variables, the dilution rate, D, and the inlet concentration of glucose, S(f), as parameters, showed that a fold bifurcation occurs close to the critical dilution rate resulting in multiple steady-states. The region of dilution rates within which multiple steady states may occur depends strongly on the substrate feed concentration. Consequently a single steady state may prevail at low feed concentrations, whereas multiple steady states may occur over a relatively wide range of dilution rates at higher feed concentrations.